Organism: Mus musculus
Source: iPTMnet
Note: the organism is that of the substrates

Substrates (phosphorylation sites) (1):
- Cdkn1b (cyclin dependent kinase inhibitor 1B): T197 (RLIMS-P); PMID 23707388

Enzyme: Camk1
